Pathway figure: Pathway analysis by Ingenuity Pathway Analysis (IPA)
Paper: Molecular Pathway Analysis Indicates a Distinct Metabolic Phenotype in Women With Right-Sided Colon Cancer. Yazhi Sun, et al. Transl Oncol. 2020 Jan;13(1):42-56. PMC6883319, F9
Possible Homo sapiens genes, matched automatically to the figure's text: TGIF2, GGH, POFUT1, VPS53, ARFGEF2, ACOT8, STAU1, TRIM25, PDE3A, HOXB13, TMEM101, ADAT1, SATB2, MYC, SLC35D1, CP, RNPEPL1, HNF4A, CASP6, PNPLA3, KIF3B, IL15, TNNC2, FAS, PLAGL2, CD24, PFDN4, NEU1

Caption: Pathway analysis by Ingenuity Pathway Analysis (IPA). Top IPA network "Cell Morphology, Cell Death, and Survival, Cancer" (Fisher exact test P < 1 × 10E-48) generated from the differentially expressed genes between women with RCC and LCC (). Molecules in green are downregulated and red are upregulated. Molecules in white are added by the IPA network generating algorithm to complete the network.
